# The Lipid Nanopore (LipNP) Family (TC 1.D.21)

Transporter Classification Database family. Class 1: Channels/Pores; subclass 1.D: Non-Ribosomally Synthesized Channels.

Cell permeabilization by electric pulses (EPs), or electroporation, has been well established as a tool to indiscriminately increase membrane flows of water solutes down the concentration and voltage gradients. Pakhomov et al., 2009 found that EPs of nanosecond duration (nsEPs) trigger formation of voltage-sensitive and inward-rectifying membrane pores. NsEP-treated cells remained mostly impermeable to propidium, suggesting that the maximum pore size is approximately 1nm. The ion-channel-like properties of nsEP-opened nanopores vanish if they break into larger, propidium-permeable 'conventional' pores. However, nanopores can be stable for many minutes and significantly impact cell electrolyte and water balance. Multiple nsEPs cause fast cell swelling and blebbing. The lipid nature of nsEP-opened nanopores was confirmed by fast externalization of phosphatidylserine residues. Nanopores constitute a previously unexplored ion transport pathway that supplements classic ion channels but is distinctly different from them (Pakhomov et al., 2009).

The reaction catalyzed by lipid nanopores is: ions (out) ⇌ ions (in)